3-hydroxypropanoate/4-hydroxybutanate cycle

Source: MetaCyc pathway diagram

Processes:
1. ATP + a [biotin carboxyl-carrier-protein dimer]-N6-biotinyl-L-lysine + hydrogencarbonate => phosphate + a [carboxyl-carrier protein dimer]-N6-carboxybiotinyl-L-lysine + H+ + ADP
   catalysed by: acetyl-CoA carboxylase 1; AccC (inhibited by biotin, phosphonoacetate); acetyl-CoA carboxylase 2; acyl CoA carboxylase holoenzyme (acyl CoA carboxylase biotin carboxyl carrier protein subunit, acyl CoA carboxylase biotin carboxylase subunit, acyl CoA carboxylase carboxyltransferase subunit); AccC; acyl CoA carboxylase (AccB, PccB, AccC); biotin carboxylase
2. acetyl-CoA + a [carboxyl-carrier protein dimer]-N6-carboxybiotinyl-L-lysine => a [biotin carboxyl-carrier-protein dimer]-N6-biotinyl-L-lysine + malonyl-CoA
   catalysed by: acetyl-CoA carboxyltransferase (AccD, AccA) (inhibited by a pyrrolidine dione, an acyl-[acyl-carrier protein], dethiobiotin, moiramide B); acetyl-CoA carboxyltransferase (At2g38040, acetyl-CoA carboxyltransferase β subunit); acetyl-/propionyl-coenzyme A carboxylase (AccD6, AccA3); acyl CoA carboxylase (AccB, PccB, AccC) (needs or is activated by Mg2+) (inhibited by succinyl-CoA, malonyl-CoA, coenzyme A, (R)-methylmalonyl-CoA); acetyl-CoA carboxyltransferase (AccA, AccD); acetyl-CoA carboxylase 1; acetyl-CoA carboxylase 2; acyl CoA carboxylase holoenzyme (acyl CoA carboxylase biotin carboxyl carrier protein subunit, acyl CoA carboxylase biotin carboxylase subunit, acyl CoA carboxylase carboxyltransferase subunit)
3. NADPH + malonyl-CoA + H+ <=> NADP+ + coenzyme A + 3-oxopropanoate
   catalysed by: Mcr (needs or is activated by dithioerythritol, Mg2+) (inhibited by iodoacetamide); Mcr (needs or is activated by Ca2+, Fe2+, Mg2+); malonyl-coenzyme A reductase / succinyl-CoA reductase
4. H+ + 3-oxopropanoate + NADPH => 3-hydroxypropanoate + NADP+
   catalysed by: YdfG; NADP-dependent malonate semialdehyde reductase; Mcr
5. 3-hydroxypropanoate + coenzyme A + ATP => AMP + diphosphate + 3-hydroxypropanoyl-CoA
   catalysed by: 3-hydroxypropionyl-CoA synthetase (AMP-forming); Pcs
6. 3-hydroxypropanoyl-CoA => H2O + acryloyl-CoA
   catalysed by: 3-hydroxypropionyl-CoA dehydratase; Pcs
7. H+ + NADPH + acryloyl-CoA => propanoyl-CoA + NADP+
   catalysed by: YhdH; Pcs; Acr
8. hydrogencarbonate + propanoyl-CoA + ATP <=> ADP + H+ + phosphate + (S)-methylmalonyl-CoA
   catalysed by: propionyl-CoA carboxylase (Propionyl-CoA carboxylase beta chain, mitochondrial, Propionyl-CoA carboxylase alpha chain, mitochondrial); propionyl-CoA carboxylase (PccA, PccB); PccB; propionyl-CoA carboxylase (propionyl-CoA carboxylase α subunit, propionyl-CoA carboxylase β subunit); acyl CoA carboxylase (AccB, PccB, AccC); acyl CoA carboxylase holoenzyme (acyl CoA carboxylase biotin carboxyl carrier protein subunit, acyl CoA carboxylase biotin carboxylase subunit, acyl CoA carboxylase carboxyltransferase subunit) (needs or is activated by biotin) (inhibited by malonyl-CoA, succinyl-CoA, coenzyme A); propionyl-CoA carboxylase (propionyl-CoA carboxylase β subunit, propionyl-CoA carboxylase α subunit); propionyl-CoA carboxylase [mitochondrial matrix] (inhibited by Na+ [mitochondrial matrix], K+ [mitochondrial matrix])
9. (S)-methylmalonyl-CoA <=> (R)-methylmalonyl-CoA
   catalysed by: methylmalonyl CoA epimerase; methylmalonyl-CoA epimerase; Epi; methylmalonyl-CoA epimerase [mitochondrial matrix]; DL-methylmalonyl-CoA racemase (needs or is activated by Mn2+, Co2+, Fe2+, succinyl-CoA) (inhibited by acetyl-CoA, Zn2+, Cu2+, propanoyl-CoA, coenzyme A, butanoyl-CoA, EDTA, malonyl-CoA, Cd2+, glutaryl-CoA, octanoyl-CoA)
10. (R)-methylmalonyl-CoA <=> succinyl-CoA
   catalysed by: methylmalonyl-CoA mutase; MCM; ScpA (needs or is activated by adenosylcobalamin) (inhibited by Mn2+, Zn2+); methylmalonyl-CoA mutase (methylmalonyl-CoA mutase β subunit, methylmalonyl-CoA mutase α subunit); methylmalonyl-CoA mutase (methylmalonyl-CoA mutase large subunit, methylmalonyl-CoA mutase small subunit); methylmalonyl-CoA mutase [mitochondrion]; McmA; methylmalonyl-CoA mutase (MutB, MutA)
11. succinyl-CoA + NADPH + H+ <=> NADP+ + succinate semialdehyde + coenzyme A
   catalysed by: SucD; malonyl-coenzyme A reductase / succinyl-CoA reductase; Scr
12. H+ + NADPH + succinate semialdehyde => 4-hydroxybutanoate + NADP+
   catalysed by: Ssr (needs or is activated by Zn2+); At3g25530
13. coenzyme A + 4-hydroxybutanoate + ATP => AMP + 4-hydroxybutanoyl-CoA + diphosphate
   catalysed by: Hbs
14. 4-hydroxybutanoyl-CoA <=> crotonyl-CoA + H2O
   catalysed by: 4-hydroxybutyryl-CoA dehydratase; AbfD; Hbd; 4-hydroxybutanoyl-CoA dehydratase
15. crotonyl-CoA + H2O <=> (S)-3-hydroxybutanoyl-CoA
   catalysed by: enoyl-CoA hydratase; crotonyl-CoA hydratase/(S)-3-hydroxybutyryl-CoA dehydrogenase; Crt (inhibited by crotonyl-CoA); crotonase; Ech
16. NAD+ + (S)-3-hydroxybutanoyl-CoA => NADH + acetoacetyl-CoA + H+
   catalysed by: crotonyl-CoA hydratase/(S)-3-hydroxybutyryl-CoA dehydrogenase; Hbd; MdpX
17. coenzyme A + acetoacetyl-CoA <=> 2 acetyl-CoA
   catalysed by: Erg10; mitochondrial acetyl-CoA acetyltransferase (needs or is activated by Na+ [mitochondrial matrix], K+ [mitochondrial matrix]); PhbA; cytosolic acetyl-CoA acetyltransferase; Thl (inhibited by iodoacetamide, 5,5'-dithio-bis-2-nitrobenzoate, coenzyme A, butanoyl-CoA, ATP); MvaE (inhibited by coenzyme A); acetyl-CoA C-acetyltransferase; acetoacetyl-CoA thiolase; PhaA; BktB; acetyl-CoA acetyltransferase; AtoB (inhibited by acetoacetyl-CoA)
18. hydrogencarbonate + H+ <=> H2O + CO2
   catalysed by: Cab; β-carbonic anhydrase; CA-I [extracellular region]; carbonate dehydratase [chloroplast]; CynT (needs or is activated by Zn2+) (inhibited by acetazolamide, cyanate)

Identifier: PWY-5789
